L-threonyl-tRNA(Ser) + H2O = tRNA(Ser) + L-threonine
Rhea reaction RHEA:74235

Left side:
- L-threonyl-tRNA(Ser): GENERIC:18350; reactive part 3'-(L-threonyl)adenylyl group (CHEBI:78534)
- H2O [water]: CHEBI:15377; formula H2O, charge 0; SMILES O
Right side:
- tRNA(Ser): GENERIC:9669; reactive part AMP 3'-end residue (CHEBI:78442)
- L-threonine [L-threonine zwitterion]: CHEBI:57926; formula C4H9NO3, charge 0; SMILES C[C@@H](O)[C@H]([NH3+])C(=O)[O-]
Reaction SMILES (left to right): *P(=O)([O-])OC[C@H]1O[C@@H](N2C=NC3=C2N=CN=C3N)[C@H](O)[C@@H]1OC(=O)[C@@H](N)[C@@H](C)O.[H]O[H]>>*P(=O)([O-])OC[C@H]1O[C@@H](N2C=NC3=C(N)N=CN=C32)[C@H](O)[C@@H]1O.C[C@@H](O)[C@H]([NH3+])C(=O)[O-]
Status: approved, chemically balanced.

Enzymes curated in Swiss-Prot (2 proteins, 2 organisms):
- Escherichia coli (strain K12): proXp-y, Multifunctional Ser/Thr-tRNA deacylase ProXp-y (P64483; physiological direction left-to-right; experimental; PMID:25918376)
- Escherichia coli O157:H7: proXp-y, Multifunctional Ser/Thr-tRNA deacylase ProXp-y (P64484; physiological direction left-to-right; by similarity)

Literature: PMID:25918376
